Glycolysis in Shewanella baltica (strain OS155 / ATCC BAA-1091)

Class: Carbohydrate degradation

Sub-pathway: D-glyceraldehyde 3-phosphate and glycerone phosphate from D-glucose
Step 2 of 4: Glucose-6-phosphate isomerase, gene pgi (Sbal_1043), UniProt A3D1F4, EC 5.3.1.9
  alpha-D-glucose 6-phosphate = beta-D-fructose 6-phosphate [RHEA:11816]
  Location: Cytoplasm
  Evidence for the pathway: by sequence model

Sub-pathway: D-glyceraldehyde 3-phosphate from glycerone phosphate
Step 1 of 1: Triosephosphate isomerase, gene tpiA (Sbal_3243), UniProt A3D7L0, EC 5.3.1.1
  D-glyceraldehyde 3-phosphate = dihydroxyacetone phosphate [RHEA:18585]
  Location: Cytoplasm
  Function: Involved in the gluconeogenesis. Catalyzes stereospecifically the conversion of dihydroxyacetone phosphate (DHAP) to D-glyceraldehyde-3-phosphate (G3P).
  Evidence for the pathway: by sequence model

Sub-pathway: pyruvate from D-glyceraldehyde 3-phosphate
Step 2 of 5: Phosphoglycerate kinase, gene pgk (Sbal_0829), UniProt A3D0U1, EC 2.7.2.3
  (2R)-3-phosphoglycerate + ATP = (2R)-3-phospho-glyceroyl phosphate + ADP [RHEA:14801]
  Location: Cytoplasm
  Evidence for the pathway: by sequence model
Step 3 of 5: 2,3-bisphosphoglycerate-independent phosphoglycerate mutase, gene gpmI (Sbal_4332), UniProt A3DAN0, EC 5.4.2.12
  (2R)-2-phosphoglycerate = (2R)-3-phosphoglycerate [RHEA:15901]
  Cofactors: Mn(2+)
  Evidence for the pathway: by sequence model
Step 4 of 5: Enolase, gene eno (Sbal_3127), UniProt A3D795, EC 4.2.1.11
  (2R)-2-phosphoglycerate = phosphoenolpyruvate + H2O [RHEA:10164]
  Cofactors: Mg(2+)
  Location: Cytoplasm. Secreted. Cell surface
  Evidence for the pathway: by sequence model
